Ortholog: FYVE, RhoGEF and PH domain containing 1
KEGG ortholog K05720
Symbol: FGD1

Pathways:
  Regulation of actin cytoskeleton (map04810)

Diseases:
  Aarskog-Scott syndrome (H00569)

Genes in model organisms:
  Homo sapiens (human): FGD1
  Mus musculus (house mouse): Fgd1
  Rattus norvegicus (rat): Fgd1
  Danio rerio (zebrafish): fgd1

References:
  Zheng Y et al. The faciogenital dysplasia gene product FGD1 functions as a Cdc42Hs-specific guanine-nucleotide exchange factor. J Biol Chem 271:33169-72 (1996) PMID:8969170
